Organism: Homo sapiens
Category: Metabolic

Compounds and other labels in the diagram
Protein

Pathway: Sambucus nigra flower Drug Metabolism (PW131154)